3,6,8,9-tetrahydroxy-1-oxo-3-(2-oxopropyl)-1,2,3,4-tetrahydroanthracene-2-carboxyl-[ACP] (cpd43048) in ModelSEED biochemistry

Formed in:
- Acetyl-CoA + 8 H+ + 8 Malonyl-CoA + ACP <=> 2 H2O + 9 CoA + 8 CO2 + 3,6,8,9-tetrahydroxy-1-oxo-3-(2-oxopropyl)-1,2,3,4-tetrahydroanthracene-2-carboxyl-[ACP] (rxn55596)
Consumed in:
- NADPH + O2 + H+ + 3,6,8,9-tetrahydroxy-1-oxo-3-(2-oxopropyl)-1,2,3,4-tetrahydroanthracene-2-carboxyl-[ACP] <=> H2O + NADP + 2,3,6,8,9-pentahydroxy-1-oxo-3-(2-oxopropyl)-1,2,3,4-tetrahydroanthracene-2-carboxyl-[ACP] (rxn55597)